F2rl2 (MGI:MGI:1298208)
GO-CAM causal activity model. Organism: Mus musculus.

Other statements:
- F2rl2 (located in apical plasma membrane (part of neurecto-epithelial cell)) [PMID 16892058]